Organism: Homo sapiens

Ligands in cell-cell communication lists:
PDGFRB (Platelet-derived growth factor receptor beta): listed by HPMR (via LIANA); most lists have ligand and receptor the other way round
SPARC (SPARC): listed by OmniPath ligrecextra; inhibition; PMID 1311092, 9692901

Receptor: PDGFB
Protein name: Platelet-derived growth factor subunit B